23S-rRNA-2-methyladenine2503 (cpd21935) in ModelSEED biochemistry

formula C11H13N5O10P2R2, charge -2; SMILES *OP(=O)([O-])OC[C@H]1O[C@@H](n2cnc3c(N)nc(C)nc32)[C@H](O)[C@@H]1OP(=O)([O-])O*

Synonyms: a 2-methyladenine2503 in 23S rRNA

MetaCyc 23S-rRNA-2-methyladenine2503

Formed in:
- 2 S-Adenosyl-L-methionine + 23S-rRNA-adenine-2503 <=> S-Adenosyl-homocysteine + L-Methionine + 5'-Deoxyadenosine + 23S-rRNA-2-methyladenine2503 (rxn21969, EC 2.1.1.192)
- 2 S-Adenosyl-L-methionine + 23S-rRNA-adenine-2503 + 2 Reduced-2Fe-2S-Ferredoxins <=> S-Adenosyl-homocysteine + L-Methionine + 5'-Deoxyadenosine + 23S-rRNA-2-methyladenine2503 + 2 Oxidized-2Fe-2S-Ferredoxins (rxn46764, EC 2.1.1.192)